MNXR174345: 1,4-N-acetylmuramidase

Reaction: N-acetyl-D-glucosamine (MNXM1105935) + Peptidoglycan-With-Cleaved-Nac (MNXM588973) = a peptidoglycan (MNXM732317) + H2O (WATER)
Not balanced or not checked.
Compounds:
- N-acetyl-D-glucosamine (MNXM1105935; chebi:506227), C8H15NO6, charge 0, SMILES CC(=O)N[C@H]1C(O)O[C@H](CO)[C@@H](O)[C@@H]1O
- Peptidoglycan-With-Cleaved-Nac (MNXM588973; seedM:cpd27842), C82H129N6O21P2*, charge -4, SMILES [*][C@H](NC(=O)[C@@H](CCC(=O)[O-])NC(=O)[C@H](C)NC(=O)[C@@H](C)O[C@H]1[C@H](O)[C@@H](CO)O[C@H](OP(=O)([O-])OP(=O)([O-])OC/C(C)=C/CC/C(C)=C/CC/C(C)=C/CC/C(C)=C\CC/C(C)=C\CC/C(C)=C\CC/C(C)=C\CC/C(C)=C\CC/C(C)=C\CC/C(C)=C\CC/C(C)=C\C)[C@@H]1NC(C)=O)C(=O)N[C@H](C)C(=O)N[C@H](C)C(=O)[O-]
- a peptidoglycan (MNXM732317; metacycM:Peptidoglycans), C78H124N16O39*4, charge -2, SMILES [*]O[C@@H]1O[C@H](CO)[C@@H](O[C@@H]2O[C@H](CO)[C@@H](O[C@@H]3O[C@H](CO)[C@@H](O[C@@H]4O[C@H](CO)[C@@H](O[*])[C@H](O)[C@H]4NC(C)=O)[C@H](O[C@H](C)C(=O)N[C@@H](C)C(=O)N[C@H](CCC(=O)N[C@@H](CCCC([*])[NH3+])C(=O)N[C@H](C)C(=O)N[C@H](C)C(=O)[O-])C(=O)[O-])[C@H]3NC(C)=O)[C@H](O)[C@H]2NC(C)=O)[C@H](O[C@H](C)C(=O)N[C@@H](C)C(=O)N[C@H](CCC(=O)N[C@@H](CCCC([*])[NH3+])C(=O)N[C@H](C)C(=O)N[C@H](C)C(=O)[O-])C(=O)[O-])[C@H]1NC(C)=O
- H2O (WATER; mnx:WATER), H2O, charge 0, SMILES [H]O[H]
EC numbers: 3.2.1.17 (lysozyme)

The same reaction in each source database:
- ModelSEED rxn17945 (1,4-N-acetylmuramidase; 3.2.1.17-RXN.c; L-7001; N,O-diacetylmuramidase; PR1-lysozyme; globulin G; globulin G1; lysozyme; lysozyme g; mucopeptide N-acetylmuramoylhydrolase; mucopeptide glucohydrolase; muramidase; peptidoglycan N-acetylmuramoylhydrolase): H2O + Peptidoglycans = N-Acetyl-D-glucosamine + Peptidoglycan-With-Cleaved-Nac
